Reaction: N-acetylneuraminate (MNXM1106046) = pyruvate (MNXM23) + N-acetyl-beta-D-mannosamine (MNXM731438)
Mass and charge balanced.

The same reaction in each source database:
- ModelSEED: Neu5Ac = Pyruvate + N-acetyl-beta-D-mannosamine

Names: sialic aldolase; ACNEULY-RXN.c; N-acetylneuraminate aldolase; N-acetylneuraminate lyase; N-acetylneuraminate pyruvate-lyase; N-acetylneuraminate pyruvate-lyase (N-acetyl-D-mannosamine-forming); N-acetylneuraminic acid aldolase; N-acetylneuraminic acid lyase; N-acetylneuraminic aldolase; N-acetylneuraminic lyase; NALase; NANA lyase; NPL; acetylneuraminate lyase; acetylneuraminate pyruvate-lyase; neuraminate aldolase; neuraminic acid aldolase; neuraminic aldolase; sialate lyase; sialic acid aldolase
EC numbers: 4.1.3.3 (N-acetylneuraminate lyase)
Source identifiers: ModelSEED rxn19038
MetaNetX MNXR175250
